MNXR205984: reaction in the MetaNetX namespace

Reaction: glycerophosphatidylethanolamine (MNXM1364224) + (9E)-tetradecenoic acid (MNXM1364443) = 2-(7Z)-tetradecenoyl-sn-glycero-3-phosphoethanolamine zwitterion (MNXM1413260) + H2O (WATER)
Mass and charge balanced.
Compounds:
- glycerophosphatidylethanolamine (MNXM1364224; chebi:52330), C5H14NO6P, charge 0, SMILES NCCOP(=O)(O)OCC(O)CO
- (9E)-tetradecenoic acid (MNXM1364443; chebi:131381), C14H26O2, charge 0, SMILES CCCC/C=C/CCCCCCCC(=O)O
- 2-(7Z)-tetradecenoyl-sn-glycero-3-phosphoethanolamine zwitterion (MNXM1413260; chebi:234288), C19H38NO7P, charge 0, SMILES CCCCCC/C=C\CCCCCC(=O)O[C@H](CO)COP(=O)([O-])OCC[NH3+]
- H2O (WATER; mnx:WATER), H2O, charge 0, SMILES [H]O[H]

The same reaction in each source database:
- VMH LPLIPAL2E141: Water + 2-Acyl-sn-glycero-3-phosphoethanolamine (n-C14:1) => h + sn-Glycero-3-phosphoethanolamine + tetradecenoate (n-C14:1)
